Proposed model for EA signaling
Trypanosoma cruzi extracellular amastigotes and host cell signaling: more pieces to the puzzle. Éden R. Ferreira, et al. Front Immunol. 2012;3:363. PMC3525110, F3

Proposed model for EA signaling. EAs secrete factors such as P21 and MVK that aid in EA uptake by cells in culture. EAs also present specific glycoproteins (i.e., Ssp-4) important for attachment and penetration while other EA glycoproteins (i.e., amastins-Am) may negatively modulate amastigote invasion. From the cellular perspective, lipid rafts are essential to parasite internalization in both macrophages and epithelial cells. Furthermore, the mannose receptor of certain cells may recognize mannose residues expressed by EAs which also participate in EA uptake. Upon contact, EAs recruit PKD, actin (F-actin), and other actin-binding proteins (ABPs) such as cortactin (Cort), gelsolin, and α-actinin. Additionally, EAs likely activate Src-family kinase (SFK), PKC, and Rac1 signaling in host cells. The phosphatidylinositol 3-kinases (PI3k) pathway may also be involved in EA internalization. Cellular heparan sulfate and fibronectin are also important in the process of EA internalization (extracellular matrix components – ECMs). Red and green arrows: negative and positive modulation of the invasion, respectively; blue arrows: host protein activation; black arrows: recruitment. P, phosphorylation; n, nucleus; k, kinetoplast; MVK, mevalonate kinase; MR, mannose receptor. See text for more details.

Automatic matches of the figure's words to Homo sapiens gene names (unchecked): MVK, CORT, RAC1
